Lipid IV(A) biosynthesis in Flavobacterium johnsoniae (strain ATCC 17061 / DSM 2064 / JCM 8514 / BCRC 14874 / CCUG 350202 / NBRC 14942 / NCIMB 11054 / UW101) (Cytophaga johnsonae)

Class: Glycolipid biosynthesis

Sub-pathway: lipid IV(A) from (3R)-3-hydroxytetradecanoyl-[acyl-carrier-protein] and UDP-N-acetyl-alpha-D-glucosamine
Step 6 of 6: Tetraacyldisaccharide 4'-kinase, gene lpxK (Fjoh_0230), UniProt A5FNE6, EC 2.7.1.130
  a lipid A disaccharide + ATP = a lipid IVA + ADP + H(+) [RHEA:67840]
  Evidence for the pathway: by sequence model
